Reaction: (R)-carnitine + H(+) + tetradecanoate = O-tetradecanoyl-(R)-carnitine + H2O
Mass and charge balanced.
Compounds:
- (R)-carnitine (MNXM1105737; chebi:16347), C7H15NO3, charge 0, SMILES C[N+](C)(C)C[C@H](O)CC(=O)[O-]
- H(+) (MNXM1; mnx:PROTON), H, charge 1, SMILES [H+]
- tetradecanoate (MNXM314; chebi:30807), C14H27O2, charge -1, SMILES CCCCCCCCCCCCCC(=O)[O-]
- O-tetradecanoyl-(R)-carnitine (MNXM83844; chebi:84634), C21H41NO4, charge 0, SMILES CCCCCCCCCCCCCC(=O)O[C@H](CC(=O)[O-])C[N+](C)(C)C
- H2O (WATER; mnx:WATER), H2O, charge 0, SMILES [H]O[H]

The same reaction in each source database:
- SABIO-RK: H2O + L-Myristoylcarnitine = L-Carnitine + Myristic acid

Names: acylcarnitine hydrolase
EC numbers: 3.1.1.28 (acylcarnitine hydrolase)
Source identifiers: SABIO-RK 10187
MetaNetX MNXR129499
